NR2E1
Type: protein
Organism: Homo sapiens
Identifier: Q9Y466
Protein name: Nuclear receptor subfamily 2 group E member 1

Curated causal relations that act on it:
- SOX2 (Transcription factor SOX-2) increases the expression of NR2E1 by transcriptional regulation (indirect).
  Evidence (PMID 22194602; Homo sapiens): Sox2 positively regulates tlx expression